Organism: Macrococcus caseolyticus JCSC5402
Source: RegPrecise 3
Regulator type: RNA regulatory element
Size: 12 genes in 6 operons
Method: comparative genomics reconstruction; positions are relative to the first gene's start codon

Regulated operons:
Operon thiT
  Element: TATGAACCACAAGCG... at -57 (score 49.3)
  thiT (MCCL_1450): Substrate-specific component ThiT of thiamin ECF transporter
Operon thiY
  Element: TTAAACACTAGGGGA... at -132 (score 66.9)
  thiY (MCCL_0880): Hydroxymethylpyrimidine ABC transporter, substrate-binding component
Operon tenA
  Element: AATATCACTAGGGGT... at -86 (score 71.8)
  tenA (MCCL_0787): 4-amino-5-aminomethyl-2-methylpyrimidine hydrolase TenA
Operon thiC
  Element: ACGATTGCTAGGGGA... at -162 (score 74.3)
  thiC (MCCL_0298): Phosphomethylpyrimidine synthase ThiC
Operon thiE-thiO-thiG-thiF
  Element: GAATATGTGCTAGGG... at -173 (score 76.8)
  thiE (MCCL_0120): Thiamin-phosphate pyrophosphorylase (EC 2.5.1.3)
  thiO (MCCL_0119): Glycine oxidase ThiO (EC 1.4.3.19)
  thiG (MCCL_0118): Thiazole synthase
  thiF (MCCL_0117): Sulfur carrier protein adenylyltransferase ThiF
Operon tenA-thiD-thiM-thiE
  Element: ATATATACACTAGGG... at -158 (score 62.7)
  tenA (MCCL_1749): 4-amino-5-aminomethyl-2-methylpyrimidine hydrolase TenA
  thiD (MCCL_1748): Phosphomethylpyrimidine kinase (EC 2.7.4.7)
  thiM (MCCL_1747): Hydroxyethylthiazole kinase (EC 2.7.1.50)
  thiE (MCCL_1746): Thiamin-phosphate pyrophosphorylase (EC 2.5.1.3)

Regulon: TPP regulon
Biological process: Thiamine biosynthesis
Effector: Thiamine pyrophosphate
Regulator family: RF00059
Regulog: TPP - Staphylococcaceae
